Pathway: protoporphyrin-IX biosynthesis
Organism: Pyrobaculum calidifontis (strain DSM 21063 / JCM 11548 / VA1)

Class: Porphyrin-containing compound metabolism

Sub-pathway: 5-aminolevulinate from L-glutamyl-tRNA(Glu)
Step 1 of 2: Glutamyl-tRNA reductase 1, gene hemA1 (Pcal_1481), UniProt A3MW83, EC 1.2.1.70
  (S)-4-amino-5-oxopentanoate + tRNA(Glu) + NADP(+) = L-glutamyl-tRNA(Glu) + NADPH + H(+) [RHEA:12344]
  Function: Catalyzes the NADPH-dependent reduction of glutamyl-tRNA(Glu) to glutamate 1-semialdehyde (GSA).
  Evidence for the pathway: by sequence model
Step 1 of 2: Glutamyl-tRNA reductase 2, gene hemA2 (Pcal_2034), UniProt A3MXT2, EC 1.2.1.70
  (S)-4-amino-5-oxopentanoate + tRNA(Glu) + NADP(+) = L-glutamyl-tRNA(Glu) + NADPH + H(+) [RHEA:12344]
  Function: Catalyzes the NADPH-dependent reduction of glutamyl-tRNA(Glu) to glutamate 1-semialdehyde (GSA).
  Evidence for the pathway: by sequence model
Step 2 of 2: Glutamate-1-semialdehyde 2,1-aminomutase, gene hemL (Pcal_1717), UniProt A3MWW7, EC 5.4.3.8
  (S)-4-amino-5-oxopentanoate = 5-aminolevulinate [RHEA:14265]
  Cofactors: pyridoxal 5'-phosphate
  Location: Cytoplasm
  Evidence for the pathway: by sequence model

Sub-pathway: coproporphyrinogen-III from 5-aminolevulinate
Step 2 of 4: Probable porphobilinogen deaminase, gene hemC (Pcal_1707), UniProt A3MWV7, EC 2.5.1.61
  4 porphobilinogen + H2O = hydroxymethylbilane + 4 NH4(+) [RHEA:13185]
  Cofactors: dipyrromethane
  Evidence for the pathway: by sequence model
